Regulon: NrtR regulon
Species: Bifidobacterium angulatum DSM 20098
Database: RegPrecise 3
Biological process: NAD biosynthesis
Effector: Adenosine diphosphate ribose
Regulator family: NrtR
Regulator locus tag: BIFANG_01628
Regulog: NrtR - Bifidobacteriaceae
Regulator type: Transcription factor
Size: 6 genes in 1 operons
Method: comparative genomics reconstruction; positions are relative to the first gene's start codon

Regulated operons:
- nrtR-BIFANG_01627-nadA-nadB-nadC-sufS. Site: TTATGGTCAGTGTGACTATAA at 47 (score 6.4). Genes: nrtR (BIFANG_01628): Nudix-related transcriptional regulator NrtR; BIFANG_01627: hypothetical protein; nadA (BIFANG_01626): Quinolinate synthetase (EC 4.1.99.-); nadB (BIFANG_01625): L-aspartate oxidase (EC 1.4.3.16); nadC (BIFANG_01624): Quinolinate phosphoribosyltransferase [decarboxylating] (EC 2.4.2.19); sufS (BIFANG_01623): Cysteine desulfurase (EC 2.8.1.7).
